ELAVL2: pathway-derived functional interactions
Reactome functional interaction network. Organism: Homo sapiens.

- ELAVL2 is acted on by [expression control] REST.
- ELAVL2 is functionally linked, without direction, to [same complex] ALYREF, AQR, BCAS2, BUD31, CCAR1, CD2BP2, CDC40, CDC5L, CHERP, CLP1, CPSF1, CPSF2, CPSF3, CPSF4, CPSF6, CPSF7, CRNKL1, CSTF1, CSTF2, CSTF2T, CSTF3, CTNNBL1, CWC15, CWC22, CWC25, CWC27, DDX23, DDX42, DDX46, DDX5, DHX15, DHX16, DHX38, DHX9, DNAJC8, EFTUD2, EIF4A3, ELAVL1, FIP1L1, FUS, GPKOW, GTF2F1, GTF2F2, HNRNPA0, HNRNPA1, HNRNPA2B1, HNRNPA3, HNRNPC, HNRNPD, HNRNPF, HNRNPH1, HNRNPH2, HNRNPK, HNRNPL, HNRNPM, HNRNPR, HNRNPU, HNRNPUL1, HSPA8, ISY1, NCBP1, NCBP2, NUDT21, PABPN1, PAPOLA, PCBP1, PCBP2, PCF11, PHF5A, PLRG1, POLR2A, POLR2B, POLR2C, POLR2D, POLR2E, POLR2F, POLR2G, POLR2H, POLR2I, POLR2J, POLR2K, POLR2L, PPIE, PPIL1, PQBP1, PRCC, PRPF19, PRPF6, PRPF8, PTBP1, PUF60, RBM17, RBM22, RBM5, RBMX, RNPS1, SF3A1, SF3A2, SF3A3, SF3B1, SF3B2, SF3B3, SF3B4, SF3B5, SF3B6, SMNDC1, SNRNP200, SNRNP40, SNRPA1, SNRPB, SNRPB2, SNRPD1, SNRPD2, SNRPD3, SNRPE, SNRPF, SNRPG, SNRPN, SNW1, SRRM1, SRRM2, SRRT, SRSF1, SRSF11, SRSF2, SRSF3, SRSF4, SRSF5, SRSF6, SRSF7, SRSF9, SUGP1, SYMPK, TXNL4A, U2AF1, U2AF1L4, U2AF2, U2SURP, WBP11, WDR33, XAB2, YBX1.